Protein: KARS1 (lysyl-tRNA synthetase 1)
Species: Homo sapiens
Database: PhosphoSitePlus regulatory sites
Protein type: Aminoacyl-tRNA synthetase; EC 6.1.1.6; Ligase; Mitochondrial; Translation; Translation regulation
UniProt: Q15046

Modified sites with a known effect (2):
- T52 phosphorylation: EKQLSQAtAAATNHT | function: molecular association, regulation; intracellular localization | process: cell motility, induced | protein binding: EPRS (disrupted) | note: increase the membrane level of 67LR | PMID 22751010; 30188867
- S207 phosphorylation: PYEITLLsPCLHMLP | function: intracellular localization; enzymatic activity, induced | process: transcription, induced | PMID 19524539; 29029422; 30188867
